Caption: Figure 6. Schematic representation depicting the interactions between the different molecular intermediates studied. The scheme proposes that the increase of oxidative stress activates, by 4-HNE, PPARβ/δ, which, in turn, triggers the decrease of TrkBfl. On the other hand, the oxidative stress, through a not well-identified pathway (PPARβ/δ-dependent?), increases pro-BDNF and the ratio ICD/p75NTR with concomitant increase of neuronal death.
Paper: Involvement of peroxisome proliferator-activated receptor β/δ (PPAR β/δ) in BDNF signaling during aging and in Alzheimer disease. Elisabetta Benedetti, et al. Cell Cycle. 2014 Apr 15;13(8):1335-1344. PMC4049970, F6
Pathway figure: Involvement of peroxisome proliferator-activated receptor B/D (PPAR B/D) in BDNF signaling during aging and in Alzheimer disease
